Organism: Saccharomyces cerevisiae S288C
EC: 2.3.1.16
Copies in the complex: 4

Reactions catalysed
Tetradecanoyl-CoA  + Acetyl-CoA <=> 3-Oxohexadecanoyl-CoA + Coenzyme A
Lauroyl-CoA + Acetyl-CoA => 3-Oxotetradecanoyl-CoA + Coenzyme A
Decanoyl-CoA + Acetyl-CoA => 3-Oxododecanoyl-CoA + Coenzyme A
Octanoyl-CoA + Acetyl-CoA <=> 3-Oxodecanoyl-CoA + Coenzyme A
Acetyl-CoA + Hexanoyl-CoA <=> 3-Oxooctanoyl-CoA + Coenzyme A
Acetyl-CoA + Butyryl-CoA => 3-Oxohexanoyl-CoA + Coenzyme A

Enzyme or complex: 3-ketoacyl-CoA thiolase, mitochondrial (3-ketoacyl-CoA thiolase, peroxisomal, POT1, UniProt P27796)